MNXR154106: 6-methyl-heptanoyl-ACP malonyl-acyl-carrier-protein C-acyltransferase decarboxylating

Reaction: 6-methyl-heptanoyl-ACP + carboxyacetyl-[acyl-carrier protein] = 8-methyl-3-oxo-nonanoyl-ACP + CO2 + acyl carrier protein
Not balanced or not checked.

The same reaction in each source database:
- BiGG 6MHACPA (6-methyl-heptanoyl-ACP malonyl-acyl-carrier-protein C-acyltransferase decarboxylating): Acyl carrier protein + CO2 CO2 + 8-methyl-3-oxo-nonanoyl-ACP = H+ + Malonyl-[acyl-carrier protein] + 6-methyl-heptanoyl-ACP
